Category: DEAH
Organism: Homo sapiens
Source: UniProt family, subfamily

Members (22):
- BRIP1, DDX11, DDX11L8, DDX12P, DHX15, DHX16, DHX29, DHX30, DHX32, DHX33, DHX34, DHX35, DHX36, DHX37, DHX38, DHX40, DHX57, DHX8, DHX9, FANCM, TDRD9, YTHDC2